Glycerophospholipid metabolism in Listeria monocytogenes serotype 4b (strain F2365)

Class: Membrane lipid metabolism

Member: Glycerol-3-phosphate dehydrogenase [NAD(P)+], gene gpsA (LMOf2365_1965), UniProt Q71Y79, EC 1.1.1.94
  dihydroxyacetone phosphate + NADH + H(+) => sn-glycerol 3-phosphate + NAD(+) [RHEA:11092]
  dihydroxyacetone phosphate + NADPH + H(+) => sn-glycerol 3-phosphate + NADP(+) [RHEA:11096]
  Location: Cytoplasm
  Function: Catalyzes the reduction of the glycolytic intermediate dihydroxyacetone phosphate (DHAP) to sn-glycerol 3-phosphate (G3P), the key precursor for phospholipid synthesis.
  Evidence for the pathway: by sequence model
Member: Heptaprenylglyceryl phosphate synthase, gene pcrB (LMOf2365_1785), UniProt Q71YQ8, EC 2.5.1.n9
  sn-glycerol 1-phosphate + all-trans-heptaprenyl diphosphate = 3-heptaprenyl-sn-glycero-1-phosphate + diphosphate [RHEA:33495]
  Cofactors: Mg(2+)
  Function: Prenyltransferase that catalyzes in vivo the transfer of the heptaprenyl moiety of heptaprenyl pyrophosphate (HepPP; 35 carbon atoms) to the C3 hydroxyl of sn-glycerol-1-phosphate (G1P), producing heptaprenylglyceryl phosphate (HepGP). This reaction is an ether-bond-formation step in the biosynthesis of archaea-type G1P-based membrane lipids found in Bacillales.
  Evidence for the pathway: by sequence model
